Organism: Homo sapiens

Regulation collected from pathway and interaction resources:
1. E2F1 (Transcription factor E2F1) represses transcription of [this gene product] [TransmiR; PMID 28146423]
2. TP53 (Cellular tumor antigen p53) induces transcription of [this gene product] [TransmiR; PMID 22262409]

Target: hsa-miR-519d-3p
Identifier: MIMAT0002853